Chloramphenicol
Pan troglodytes, Comparative Toxicogenomics Database, MeSH D002701

Interactions in context:
- Chloramphenicol inhibits the reaction [CYP3A4 protein results in increased oxidation of 7-benzyloxy-4-trifluoromethylcoumarin] (PMID 19299527)
